DVU0539/DVU0946 regulon
Desulfovibrio vulgaris Hildenborough, RegPrecise 3

Regulator family: Fis
Regulator locus tag: DVU0946, DVU0539
Regulog: DVU0539/DVU0946 - Desulfovibrionales
Regulator type: Transcription factor
Size: 12 genes in 4 operons
Method: comparative genomics reconstruction; positions are relative to the first gene's start codon

Regulated operons:
Operon DVU0540-DVU0539
  Site: TGCTAACTCGTGTTAGCA at -166 (score 5.4)
  DVU0540: integral membrane sensor signal transduction histidine kinase
  DVU0539: two component, sigma54 specific, transcriptional regulator, Fis family
Operon DVU0943-DVU0944-DVU0540-DVU0539
  Sites: CGCAAACGCGGGTTTGCG at -196 (score 5); CGCTAACACAGGTTTACG at -172 (score 4.5); TGCAAAGTGATGTTTGCA at -153 (score 5.2)
  DVU0943: Uncharacterized membrane protein family UPF0324
  DVU0944: hypothetical protein
  DVU0540 (DVU0945): integral membrane sensor signal transduction histidine kinase
  DVU0539 (DVU0946): two component, sigma54 specific, transcriptional regulator, Fis family
Operon DVU0943-DVU0944
  Sites: TGCAAATAAAAGTTTGCA at -195 (score 4.8); TGCAATGTCAGGTTTGCA at -172 (score 5.2); TGCAAATTGAAGTTTGCA at -153 (score 5.3)
  DVU0943 (DVU2133): Uncharacterized membrane protein family UPF0324
  DVU0944 (DVU2132): hypothetical protein
Operon DVU0542-DVU0543-DVU0544-DVU0545
  Site: TGCTAACACGAGTTAGCA at -149 (score 5.4)
  DVU0542: putative universal stress protein
  DVU0543: Uncharacterised membrane protein family UPF0324
  DVU0544: hypothetical protein
  DVU0545: hypothetical protein
